Pathway figure: Induction of Broad Beta-lactam Resistance in Achromobacter ruhlandii by Exposure to Ticarcillin Is Primarily Linked to Substitutions in Murein Peptide Ligase Mpl
Paper: Induction of Broad β-lactam Resistance in Achromobacter ruhlandii by Exposure to Ticarcillin Is Primarily Linked to Substitutions in Murein Peptide Ligase Mpl. Camilla Andersen, et al. Microorganisms. 2022 Feb;10(2):420. PMC8874589, F1

Caption: Schematic representation of cell wall recycling and β-lactamase expression in Gram-negative bacteria. The remodelling of the peptidoglycan polymer occurs during growth and septation, and lytic breakdown can be provoked by antimicrobials. Petidoglycan fragments (N-acetylglucosamine (blue)-anhydromuramyl (green)-pentapetide (black)) are liberated by lytic transglycosylase activity, transported to the cytoplasm through the AmpG permease, and hydrolysed by NagZ to create anhydromuramyl peptides. Under normal circumstances, the anhydromuropeptides are hydrolysed by AmpD, and through a series of reactions reused as cell-wall precursors. If anhydromuropeptides accumulate and bind to the regulatory protein AmpR, the production of AmpC β-lactamase is induced. The pentapeptide released by AmpD can be directly linked to UDP-muramic acid (orange) by mureine peptide ligase Mpl, or a pentapeptide can be assembled in successive steps (MurCDEF and Ddl). The Mpl product, UDP-Muramyl-pentapeptide, can be processed in the biosynthetic pathway and integrated in the nascent cell wall. UDP-Muramyl-pentapeptide also binds to the regulatory protein AmpR as a repressor ligand, decreasing the production of AmpC β-lactamase. (Based on references Johnson 2013 [], Calvopiña 2018 [], and Park 2008 []).
